Non-canonical or alternative NFKB pathway
Transcription Factors in the Cellular Response to Charged Particle Exposure. Christine E. Hellweg, et al. Front Oncol. 2016;6:61. PMC4800317, F6

The non-canonical or alternative NF-κB pathway. In unstimulated cells, TRAF3 constitutively recruits NIK to the TRAF2–c-IAP1/2 complex, promoting c-IAP1/2-mediated K48-ubiquitination and degradation of NIK. Ligation of CD40 by CD40L leads to recruitment of the TRAF3–TRAF2–c-IAP1/2 complex to the receptor, where TRAF2 catalyzes polyubiquitination of c-IAP1/2. It thereby promotes ubiquitin E3 ligase activity of c-IAP1/2 toward TRAF3, leading to proteasomal degradation of the latter. As a result, NIK can no longer be recruited to the TRAF2–c-IAP1/2 complex. This leads to stabilization and accumulation of newly synthesized NIK and its activation presumably via autophosphorylation, resulting in activation of the IKKα homodimer. Activated IKKα then phosphorylates p100, leading to proteasome-mediated processing of p100 to p52. The p52:RelB heterodimer then translocates to the nucleus and regulates transcription of target genes. CD40L promotes antibody isotype switching in mature B-cells, RANKL initiates osteoclastogenesis from precursor cells, BAFF induces immune cell survival and proliferation of B-cells, and LT-β regulates lymph node development. The receptors represented here on one cell are therefore restricted to distinct cell types and usually do not act in parallel. Adapted from O’Dea and Hoffmann () and Habelhah ().

Candidate Homo sapiens genes, from OCR of the figure and alias matching: LTB, LTBR, CD40, TRAF2, TRAF3, RELB
